One subsystem of Oliveira2022 - GSM Model of the Xylella fastidiosa’s_iMS508 (BioModels MODEL2205020002), a genome-scale metabolic model of Xylella fastidiosa: 4 reactions and 2 genes.

1. 1D-myo-Inositol3-phosphate+H2O=>myo-Inositol+Orthophosphate, EC 3.1.3.25
   1D-myo-Inositol 3-phosphate + H2O => Orthophosphate + myo-Inositol  (cytoplasmic)
   Genes: suhB [B9J09_RS02670]

2. D-Glyceraldehyde3-phosphate<=>Glyceronephosphate, EC 5.3.1.1
   D-Glyceraldehyde 3-phosphate <=> Glycerone phosphate  (cytoplasmic)
   Genes: B9J09_RS01365

3. myo-Inositol4-phosphate+H2O=>myo-Inositol+Orthophosphate, EC 3.1.3.25
   myo-Inositol 4-phosphate + H2O => Orthophosphate + myo-Inositol  (cytoplasmic)
   Genes: suhB [B9J09_RS02670]

4. Inositol1-phosphate+H2O=>myo-Inositol+Orthophosphate, EC 3.1.3.25
   Inositol 1-phosphate + H2O => Orthophosphate + myo-Inositol  (cytoplasmic)
   Genes: suhB [B9J09_RS02670]

Subsystem: Inositol phosphate metabolism